MNXR116558: reaction in the MetaNetX namespace

Reaction: adenosine 3',5'-bisphosphate + H(+) + castasterone 22-O-sulfate = 3'-phosphoadenylyl sulfate + castasterone
Mass and charge balanced.
EC numbers: 2.8.2; 2.8.2.M2

The same reaction in each source database:
- MetaCyc RXN-10876: 3'-phosphoadenylyl-sulfate + castasterone => adenosine 3',5'-bisphosphate + castasterone 22-O-sulfate + H+
- SABIO-RK 15230: 3'-Phosphoadenylyl sulfate + Castasterone = Adenosine 3',5'-bisphosphate + Castasterone 22-O-sulfate
- ModelSEED rxn43268: 3-phosphoadenylylsulfate + Castasterone = Adenosine 3-5-bisphosphate + H+ + castasterone 22-O-sulfate
